POU3F4 (POU class 3 homeobox 4)
Homo sapiens, TRRUST v2

Content: regulatory links found by sentence-based text mining and checked by hand

Targets, direction not stated (1):
- GCG (glucagon): PMID 21824252
